Type I PI3K is composed of the regulatory subunit P85 and the catalytic subunit P110
Research progress on the mechanism of common inflammatory pathways in the pathogenesis and development of lymphoma. Aorong Shi, et al. Ann Med. 2024 Mar 15;56(1). PMC10946270, F2

Type I PI3K is composed of the regulatory subunit P85 and the catalytic subunit P110. It can be divided into two subtypes, IA and IB, which are activated in two major ways: (1) interaction of PI3K with growth factor receptors or ligand proteins that have tyrosine residues and are phosphorylated (2) direct binding of p110 through Ras. Activated PI3K activates AKT by phosphorylating its substrate PIP2 to PIP3. In addition, it activates the mTOR protein through phosphorylation. mTOR includes two polymolecular complexes, namely, mTORC1 and mTORC2, which regulate protein synthesis and cell growth. Abnormal activation of the PI3K/AKT/mTOR pathway in lymphoma: 1. Mutations in the PIK3CA gene encoding p110α in patients with DLBCL and increased copy number of PIK3CA in patients with MCL lead to aberrant activation of the PI3K/AKT/mTOR pathway.2 In some patients with lymphoma, the phosphorylation of AKT is markedly increased, which leads to the inhibition of the function of the activated AKT on the cell-cycle inhibitors P21 and P27, resulting in uncontrolled tumour cells growth.3 High expression of AKT directly phosphorylates downstream FOX03a, which is associated with poor prognosis in patients with MCL.3 PTEN function, which is opposite to PIK3, inhibits AKT function, and inhibits downstream FOX03a, which is associated with poor prognosis in patients with MCL. The high expression of AKT directly phosphorylates downstream FOX03a, which is significantly associated with poor prognosis in MCL patients.3. PTEN functions in the opposite way to PIK3, inhibiting AKT activation and blocking signalling, and the lack of PTEN in GCB-type DLBCL patients leads to aberrant activation of the PI3K/AKT/mTOR signalling pathway

Text mining of the figure suggests these Homo sapiens genes: ANGPT1, ANGPT2, ANGPT4, AREG, BDNF, CSF1, EFNA1, EFNA2, EFNA3, EFNA4, EFNA5, EGF, EREG, FGF1, FGF10, FGF16, FGF17, FGF18, FGF19, FGF2, FGF20, FGF21, FGF22, FGF23, FGF3, FGF4, FGF5, FGF6, FGF7, FGF8, FGF9, FLT3LG, HGF, IGF1, IGF2, INS, KITLG, NGF, NTF3, NTF4, PDGFA, PDGFB, PDGFC, PDGFD, PGF, TGFA, VEGFA, VEGFB, VEGFC, VEGFD, CXCL10, CXCL11, CXCL12, CXCL13, CXCL14, CXCL9, PF4, CXCL1, CXCL2, CXCL3, CXCL5, CXCL6, CXCL8, PPBP, FZD4, NMUR1, LPAR3, LGR6, MRGPRX3, MRGPRX4, GPR151, OXER1, GPRC6A, MRGPRX1, VN1R17P, GPR166P, GRM1, GRM2, GRM3, GRM4, GRM5, GRM6, GRM7, GRM8, CASR, GABBR1, GABBR2, GPR156, GPR158, GPR179, GPRC5A, GPRC5B, GPRC5C, GPRC5D, KRAS, HRAS, NRAS, PIK3R1, PIK3R2, ARHGEF7, CBFA2T2, PPP1R13B, PPP1R12C, PIK3CA, IMMT, PIK3CB, PIK3CD, PIK3CG, PIK3R3, PIK3R4, PIK3R5, PIK3R6, PTEN, FOXO3, AKT1, AKT2, AKT3, IFI27, PSMD9, ZNRD2, DCTN6, TMED7, H3P23, CDKN1A, TCEAL1, NSG1, H3P16
